# OCT1-SOX2 DNA-protein complex

Organism: Homo sapiens

## Subunits
POU domain, class 2, transcription factor 1 (POU2F1, UniProt P14859). Transcription factor that binds to the octamer motif (5'-ATTTGCAT-3') and activates the promoters of the genes for some small nuclear RNAs (snRNA) and of genes such as those for histone H2B and immunoglobulins. Modulates transcription transactivation by NR3C1, AR and PGR (By similarity). In case of human herpes simplex virus (HSV) infection, POU2F1 forms a multiprotein-DNA complex with the viral transactivator protein VP16 and HCFC1 thereby enabling the transcription of the viral immediate early genes.
Transcription factor SOX-2 (SOX2, UniProt P48431). Transcription factor that forms a trimeric complex with OCT4 on DNA and controls the expression of a number of genes involved in embryonic development such as YES1, FGF4, UTF1 and ZFP206 (By similarity). Critical for early embryogenesis and for embryonic stem cell pluripotency. May function as a switch in neuronal development. Downstream SRRT target that mediates the promotion of neural stem cell self-renewal (By similarity). Keeps neural cells undifferentiated by counteracting the activity of proneural proteins and suppresses neuronal differentiation (By similarity).